MNXR168314: reaction in the MetaNetX namespace

Reaction: 1-octadecanoyl-2-(4Z,7Z,10Z,13Z,16Z,19Z-docosahexaenoyl)-sn-glycerol + phosphate = 1-octadecanoyl-2-(4Z,7Z,10Z,13Z,16Z,19Z-docosahexaenoyl)-sn-glycero-3-phosphate + H2O
Mass and charge balanced.
Compounds:
- 1-octadecanoyl-2-(4Z,7Z,10Z,13Z,16Z,19Z-docosahexaenoyl)-sn-glycerol (MNXM49536; chebi:77129), C43H72O5, charge 0, SMILES CC/C=C\C/C=C\C/C=C\C/C=C\C/C=C\C/C=C\CCC(=O)O[C@@H](CO)COC(=O)CCCCCCCCCCCCCCCCC
- phosphate (MNXM9; chebi:43474), HO4P, charge -2, SMILES [H]OP(=O)([O-])[O-]
- 1-octadecanoyl-2-(4Z,7Z,10Z,13Z,16Z,19Z-docosahexaenoyl)-sn-glycero-3-phosphate (MNXM66653; chebi:77130), C43H71O8P, charge -2, SMILES CC/C=C\C/C=C\C/C=C\C/C=C\C/C=C\C/C=C\CCC(=O)O[C@H](COC(=O)CCCCCCCCCCCCCCCCC)COP(=O)([O-])[O-]
- H2O (WATER; mnx:WATER), H2O, charge 0, SMILES [H]O[H]

The same reaction in each source database:
- Rhea 43296: 1-octadecanoyl-2-(4Z,7Z,10Z,13Z,16Z,19Z-docosahexaenoyl)-sn-glycero-3-phosphate + H2O = 1-octadecanoyl-2-(4Z,7Z,10Z,13Z,16Z,19Z-docosahexaenoyl)-sn-glycerol + phosphate
